Arpc1a (MGI:MGI:1928896)
Organism: Mus musculus
Type: Gene Ontology causal activity model

Annotated activities:
- Arpc1a has protein binding; input Plekho1 [physical interaction: PMID 22553210]
Other statements:
- Arpc1a (located in muscle cell projection membrane) [direct assay: PMID 22553210]
- Arpc1a (part of Arp2/3 protein complex) [author statement supported by traceable reference: PMID 12473693]